A human disease entry

## Genes
- CSNK2B (casein kinase 2 beta)

## Networks
- Epigenetic regulation by Polycomb complexes (nt06523)

This disease is Poirier-Bienvenu neurodevelopmental syndrome.
KEGG disease H02635
Category: Congenital malformation

Poirier-Bienvenu neurodevelopmental syndrome (POBINDS) is associated with epilepsy, intellectual disability, and developmental delay. It has been reported that mutations in CSNK2B cause this syndrome. CSNK2B encodes the beta subunit of casein kinase II (CK2), plays an important role in neuron morphology and synaptic transmission.

## Classification
- Human diseases in ICD-11 classification > 20 Developmental anomalies > LD90  Conditions with disorders of intellectual development as a relevant clinical feature
- Pathway-based classification of diseases > Cellular process > nt06523  Epigenetic regulation by Polycomb complexes

## Cross-references
- ICD-11: LD90.Y
- OMIM: 618732

## References
- Li J et al. Germline de novo variants in CSNK2B in Chinese patients with epilepsy. Sci Rep 9:17909 (2019) doi:10.1038/s41598-019-53484-9
- Poirier K et al. CSNK2B splice site mutations in patients cause intellectual disability with or without myoclonic epilepsy. Hum Mutat 38:932-941 (2017) doi:10.1002/humu.23270
